quercetin glucoside degradation (Allium)

Organisms with evidence: Allium cepa
Source: PlantCyc 17.0

Reaction steps:
1. quercetin 3,4'-O-diglucoside + H2O => quercetin 4'-O-β-D-glucoside + D-glucopyranose + H+ (EC 3.2.1; RXN-13784)
   enzyme: quercetin-3,4'-O-diglucoside β-glucosidase [Allium cepa], gene not recorded (protein quercetin-3-O-β-glucosidase). Note: In the crude enzyme preparation extracted from bulbs of Allium cepa the activity of quercetin-3-O-glucosidase was detected and further characterized. Quercetin-3-O-glucosidase was active towards quercetin-3-glucoside liberating quercetin and β-D-glucose in the process. In contrary to its counterpart quercetin-3-O-glucosyltransferase the glucosidase activity was highest in the first outer scales (3.74 and 2.61 nmol x mg protein^-1 x min^-1, respectively) and decreased in activity from scale 3 (2.00 nmol x mg protein^-1 x min^-1) towards scale 6 (1.39 nmol x mg protein^-1 x min^-1). This corroborates the finding of quercetin accumulation in the first outer scale. The highest concentration of quercetin is found in the brown, dried, non-edible outer peel indicating the highest glucosidase activities in this part of the onion bulb. The activity of the quercetin-3-O-glucosyltransferase exceeds the activity of quercetin-3-O-glucosyltransferase which is probably the reason that quercetin-3-glucoside does not accumulate and is only found in minor concentrations in onions. In white onion cultivars the observed high glucosidase activities (~12.5 nmol x mg protein^-1 x min^-1) surpassing glucosyltransferase activities (~1.2 nmol x mg protein^-1 x min^-1) may be the reason for only finding traces of flavonols, i.e. quercetin-3-glucoside in white onions.
2. quercetin 4'-O-β-D-glucoside + H2O => quercetin + D-glucopyranose (EC 3.2.1.62; RXN-13785)
   enzyme: quercetin-4'-O-β-glucosidase [Allium cepa], gene not recorded. Note: In the crude enzyme preparation extracted from bulbs of Allium cepa the activity of quercetin-4'-O-glucosidase was detected and further characterized. Quercetin-4'-O-glucosidase was active towards quercetin 4'-O-glucoside liberating quercetin and β-D-glucose in the process. In contrary to its counterpart quercetin-4'-O-glucosyltransferase the glucosidase activity was highest in the first outer scales (16.06 and 8.53 nmol x mg protein^-1 x min^-1, respectively) and decreased in activity from scale 3 (5.52 nmol x mg protein^-1 x min^-1) towards scale 6 (3.08 nmol x mg protein^-1 x min^-1). This corroborates the finding of quercetin accumulation in the first outer scale (0.73 mg/100 g fresh weight) compared to scale 6 (0.05 mg/100g fresh weight). The highest concentration of quercetin is found in the brown, dried, non-edible outer peel indicating the highest glucosidase activities in this part of the onion bulb. High glucosidase activities (~1.5 nmol x mg protein^-1 x min^-1) vs lower glucosyltransferase activities (~5.8 nmol x mg protein^-1 x min^-1) in white onion cultivars result in the rapid hydrolyzation of flavonol glucosides hence lowering detectable amounts of flavonols, i.e. quercetin 4'-O-glucoside in the edible part of those cultivars to mere traces.

Identifier: PWY-7133
Pathway class: Flavonoid Degradation
Linked pathways: quercetin 3,4'-O-diglucoside -> quercetin glucoside biosynthesis (Allium)
Expected taxonomic range: Spermatophyta
References: PMID 20099844, 21244009

Summary:
The degradation of the main quercetin glucosides occurring in Allium cepa, i.e. quercetin 3,4'-O-diglucoside and quercetin 4'-O-glucoside to generate quercetin is catalyzed by specific quercetin glucoside glucosidases. The distribution of quercetin glucosides within the onion bulb differs significantly, with quercetin being most abundant in the outer peel and quercetin 3,4'-O-diglucoside and quercetin 4'-O-glucoside occurring mostly in the middle and inner parts of the bulb. Tsushika and colleagues (1996) observed the highest glucosidase activities in the outer scales of the onion with a gradual decrease of glucosidase activity towards the inner scales. The activities of the glucosyltransferases (see quercetin glucoside biosynthesis (Allium)) were reversed, with the highest glucosyltransferase activities found in the inner and middle parts and the lowest activity in the outer parts. Hence, the liberation of quercetin was the highest in the outer scale and the dry, outer peel contributing to the antifungal properties of the peel, which in turn protects the fleshy part of the onion. When infected by Fusarium oxysporum, onions are able to undergo fast changes in flavonoid levels to respond to the pathogenic attack. Quercetin-3,4'-O-diglucoside and quercetin 4'-O-glucoside are hydrolyzed and release quercetin to probably act as compound with antipathogenic activity. The quercetin glucosides quercetin 3,4'-O-diglucoside and quercetin 4'-O-glucoside are relatively stable and naturally resist to a certain degree degradation through curing, cooking and storage [PMID 20099844]. The flavonol portion before and after heating had not changed much in either ratio of quercetin 4'-O-glucoside (QMD) and quercetin 3,4'-O-diglucoside (QDG) nor total content although some initial loss was observed [PMID 21244009] and storage duration and conditions (temperature) contributed to the stability of the flavonol glucosides. These results indicate the necessity for enzymes, i.e. quercetin glucosidases to be involved in the efficient degradation of the respective mono- and diglucosides involved in defense of plants. However, more research is needed to describe the participating enzymes in more molecular and catalytic details beyond their partial characterization done so far.
